# TNFSF4-TNFRSF4 signaling pathway
KEGG network element N01796, Homo sapiens
Type: 

[Definition]
TNFSF4 -> TNFRSF4 -> TRAF2/3/5

[Steps]
1. TNFSF4 activates TNFRSF4.
2. TNFRSF4 activates TRAF2/3/5 (TRAF2, TRAF3, TRAF5).

[Genes]
- TNFSF4; TNF superfamily member 4 (GeneID 7292)
- TNFRSF4; TNF receptor superfamily member 4 (GeneID 7293)
- TRAF2; TNF receptor associated factor 2 (GeneID 7186)
- TRAF3; TNF receptor associated factor 3 (GeneID 7187)
- TRAF5; TNF receptor associated factor 5 (GeneID 7188)

[References]
- Croft M. Control of immunity by the TNFR-related molecule OX40 (CD134).
- Fu N et al. The OX40/OX40L Axis Regulates T Follicular Helper Cell Differentiation: Implications for Autoimmune Diseases.
